GMP biosynthesis in Hamiltonella defensa subsp. Acyrthosiphon pisum (strain 5AT)

Class: Purine metabolism

Sub-pathway: GMP from XMP (L-Gln route)
Step 1 of 1: GMP synthase [glutamine-hydrolyzing], gene guaA (HDEF_1926), UniProt C4K7H1, EC 6.3.5.2
  XMP + L-glutamine + ATP + H2O = GMP + L-glutamate + AMP + diphosphate + 2 H(+) [RHEA:11680]
  Evidence for the pathway: by sequence model
